Arbekacin (PW125986)

Organism: Homo sapiens
Category: Drug Action

Summary:
Arbekacin is a semi-synthetic aminoglycoside that is used to treat multi-resistant bacterial strains such as Staphylococcus aureus which is known to be methicillian-resistant. Its mechanism of action is to bind irreversibly to the bacterial ribosome 30S and 16S subunits which interferes with the decoding site and wobble base pairing of the tRNA. Due to the interference, the mRNA is misread, causing the wrong amino acid to be inserted creating non-functional or even toxic proteins as a result. If too much arbekacin accumulates it can lead to nephrotoxicity or ototoxicity, this is more prone to occur if arbekacin treatment is used for more than 10 days.

Compounds and other labels in the diagram:
Arbekacin; Protein; Ribosome

References:
PMID 27104010, PMID 25298740